Proposed model for signal transduction pathways regulating development and growth in P
G-Protein Signaling Mediates Asexual Development at 25°C but Has No Effect on Yeast-Like Growth at 37°C in the Dimorphic Fungus Penicillium marneffei. Sophie Zuber, et al. Eukaryot Cell. 2002 Jun;1(3):440-447. PMC118015, F6

Proposed model for signal transduction pathways regulating development and growth in P. marneffei. GasA signaling at 25°C involves a cAMP-PKA pathway in the regulation of asexual development and the expression of the core regulatory factors BrlA and AbaA. GasA has no apparent role during yeast cell morphogenesis at 37°C. Therefore, we hypothesize the presence of a brlA repressor (black box) as well as an abaA activator (white box) which are independent of GasA signaling at this temperature.

Possible Homo sapiens genes, matched automatically to the figure's text: PRKAR2A, PRKACA, PRKACB, PRKAR1B, PRKAR2B, PRKAR1A, PRKACG
